Reaction catalysed:
- formaldehyde + NAD(+) + H2O = formate + NADH + 2 H(+)
Rhea reactions: formaldehyde + NAD(+) + H2O = formate + NADH + 2 H(+) (RHEA:16425)
Cofactors recorded on its proteins: Zn(2+) (4)
Pathways recorded on its proteins:
- Alcohol metabolism; ethanol degradation; acetate from ethanol (8)
- Amine and polyamine biosynthesis; carnitine biosynthesis (6)

Swiss-Prot proteins (18 in 12 organisms):
- Bacillus subtilis (strain 168): yycR (Q45604)
- Bos taurus (Bovine): ALDH9A1 (Q2KJH9), ALDH2 (P20000)
- Equus caballus (Horse): ALDH2 (P12762)
- Homo sapiens (Human): ALDH9A1 (P49189), ALDH2 (P05091)
- Mesocricetus auratus (Golden hamster): ALDH2 (P81178)
- Mus musculus (Mouse): Aldh9a1 (Q9JLJ2), Aldh2 (P47738)
- Pongo abelii (Sumatran orangutan) (Pongo pygmaeus abelii): ALDH9A1 (Q5R8A4), ALDH2 (Q5RF00)
- Pseudomonas aeruginosa (strain ATCC 15692 / DSM 22644 / CIP 104116 / JCM 14847 / LMG 12228 / 1C / PRS 101 / PAO1): fdhA (Q9HTE3)
- Pseudomonas aeruginosa (strain LESB58): fdhA (P0DXZ0)
- Pseudomonas putida (Arthrobacter siderocapsulatus): fdhA (P46154)
- Rattus norvegicus (Rat): Aldh9a1 (Q9JLJ3), Aldh2 (P11884)
- Sus scrofa (Pig): ALDH9A1 (Q29228), ALDH2 (Q2XQV4)

This is EC 1.2.1.46, formaldehyde dehydrogenase.
Class: Oxidoreductases (EC 1.-.-.-) > Acting on the aldehyde or oxo group of donors (EC 1.2.-.-) > With NAD(+) or NADP(+) as acceptor (EC 1.2.1.-)
